Pathway: dUMP biosynthesis
Organism: Burkholderia pseudomallei (strain K96243)

Class: Pyrimidine metabolism

Sub-pathway: dUMP from dCTP (dUTP route)
Step 1 of 2: dCTP deaminase, gene dcd (BPSL1002), UniProt Q63W86, EC 3.5.4.13
  dCTP + H2O + H(+) = dUTP + NH4(+) [RHEA:22680]
  Evidence for the pathway: by sequence model
Step 2 of 2: Deoxyuridine 5'-triphosphate nucleotidohydrolase, gene dut (BPSL0903), UniProt Q63WI6, EC 3.6.1.23
  dUTP + H2O = dUMP + diphosphate + H(+) [RHEA:10248]
  Cofactors: Mg(2+)
  Function: This enzyme is involved in nucleotide metabolism: it produces dUMP, the immediate precursor of thymidine nucleotides and it decreases the intracellular concentration of dUTP so that uracil cannot be incorporated into DNA.
  Evidence for the pathway: by sequence model
